PI3K, NFKB and AMPK crosstalk with other signaling pathways in PH
Signaling pathways and targeted therapy for pulmonary hypertension. Joseph Adu-Amankwaah, et al. Signal Transduct Target Ther. 2025;10(NA). PMC12209467, F9

PI3K, NF-κB and AMPK crosstalk with other signaling pathways in PH. a The networks of PI3K and other signaling pathways in PH. In PAECs and PASMCs, IPAH, hypoxia, and 5-HT activate ERK, PI3K, JNK, and calcium signaling, promoting proliferation and inflammation through the Akt pathway. b The networks of NF-κB and other signaling pathways in PH. Hypoxia and FGF2 activate NF-κB p65 signaling in PAECs and PASMCs through interactions with key pathways, including HIF-1α, p38, and ERK. These networks drive processes such as inflammation, proliferation, angiogenesis, and EndMT. In RVF, MCT induces right ventricular failure through NF-κB activation and its interactions with MAPK signaling pathways. c The networks of AMPK and other signaling pathways in PH. In PAECs and PASMCs, hypoxia and PPHN suppress AMPK signaling, leading to the activation of key pathways such as Notch, NF-κB, NLRP3, and Akt, which drive angiogenesis, autophagy, inflammation, pyroptosis, and increased cell proliferation. IPAH idiopathic pulmonary arterial hypertension, PAEC pulmonary artery endothelial cell, PASMC pulmonary artery smooth muscle cell, 5-HT serotonin, ERK extracellular signal-regulated kinase, PI3K phosphoinositide 3-kinase, JNK c-Jun N-terminal kinase, Akt protein kinase B, FGF2 fibroblast growth factor 2, HIF-1α hypoxia-inducible factor 1-alpha, MAPK mitogen-activated protein kinase, RVF right ventricular failure, NF-κB nuclear factor kappa-light-chain-enhancer of activated B cells, MCT monocrotaline, PPHN persistent pulmonary hypertension of the newborn, AMPK AMP-activated protein kinase, EndMT endothelial-to-mesenchymal transition

Candidate Homo sapiens genes, from OCR of the figure and alias matching: DLL4, NLRP3, FGF2, TRAF6, PAH, NLRC3
